One subsystem of  (BioModels MODEL2408040003), a genome-scale metabolic model of an unnamed organism: 21 reactions and 8 genes.

reaction | equation | compartment | EC | gene rule | PMID
Arginyl-tRNA synthetase | ATP + L_Arginine + tRNA Arg => AMP + Diphosphate + L Arginyl tRNA Arg | cytosol | 6.1.1.19 | LdBPK_271230 | -
L-hydroxyproline reductase (NAD) | 2 H + L 1 Pyrroline 3 hydroxy 5 carboxylate + Nicotinamide adenine dinucleotide reduced => trans 4 Hydroxy L proline + NAD+ | cytosol | 1.5.1.2 | LdBPK_131420 | -
L-arginine decarboxyoxidase | L_Arginine + O2 => H2O + 4-guanidinobutyramide + CO2 | cytosol | 1.13.12.1 | - | -
guanidinobutyramidase | H2O + 4-guanidinobutyramide => Ammonium + 4-guanidinobutyrate | cytosol | 3.5.1.4 | - | -
guanidinobutyrase | H2O + 4-guanidinobutyrate => 4-aminobutanoate + Urea | cytosol | 3.5.3.7 | - | -
4-aminobutyrate transaminase | 4-aminobutanoate + 2_Oxoglutarate <=> L_Glutamate + N omega L Arginino succinate | cytosol | 2.6.1.19 | - | -
L-4-hydroxyglutamate semialdehyde dehydrogenase, mitochondrial | H2O + NAD+ + C05938 <=> 4 Hydroxy L glutamate + 2 H + Nicotinamide adenine dinucleotide reduced | mitochondria | 1.2.1.88 | LdBPK_030190 | -
L-glutamate 5-semialdehyde dehydrogenase | H2O + NAD+ + L Glutamate 5 semialdehyde <=> 2 H + Nicotinamide adenine dinucleotide reduced + L_Glutamate | mitochondria | 1.2.1.88 | LdBPK_030190 | -
argininosuccinate synthase, reversible | ATP + L_Aspartate + L_Citrulline <=> H + AMP + Diphosphate + N omega L Arginino succinate | cytosol | 6.3.4.5 | LdBPK_230300 | -
argininosuccinate synthase, reversible | L_Aspartate + ATP + L_Citrulline <=> H + AMP + N omega L Arginino succinate + Diphosphate | glycosome | 6.3.4.5 | LdBPK_230300 | -
pyrroline-5-carboxylate reductase | 2 H + Nicotinamide adenine dinucleotide phosphate reduced + 1 Pyrroline 5 carboxylate <=> NADP+ + L_Proline | cytosol | 1.5.1.2 | LdBPK_131420 | -
Prolyl tRNA synthetase | ATP + L_Proline + tRNA Pro => AMP + Diphosphate + L Prolyl tRNA Pro | cytosol | 6.1.1.15 | LdBPK_181220 and LdBPK_181230 | -
nitric oxide synthase | 2 L_Arginine + 3 Nicotinamide adenine dinucleotide phosphate reduced + 4 O2 <=> 2 L_Citrulline + 2 nitric oxide + 3 NADP+ + 4 H2O | nucleus | 1.14.13.39 | LdBPK_191490 | -
3-hydroxy-1-pyrroline-5-carboxylate dehydrogenase | L 1 Pyrroline 3 hydroxy 5 carboxylate + 2 H2O + NAD+ => 4 Hydroxy L glutamate + H + Nicotinamide adenine dinucleotide reduced | mitochondria | 1.2.1.88 | LdBPK_030190 | -
proline dioxygenase | L_Proline + 2_Oxoglutarate + O2 => trans 4 Hydroxy L proline + Succinate + CO2 | mitochondria | 1.14.11.2 | - | -
L-hydroxyproline dehydrogenase (NAD), mitochondrial | NAD+ + trans 4 Hydroxy L proline => L 1 Pyrroline 3 hydroxy 5 carboxylate + 2 H + Nicotinamide adenine dinucleotide reduced | mitochondria | 1.2.1.88 | LdBPK_030190 | -
L-hydroxyproline reductase (NAD) | L 1 Pyrroline 3 hydroxy 5 carboxylate + 2 H + Nicotinamide adenine dinucleotide reduced => NAD+ + trans 4 Hydroxy L proline | mitochondria | 1.5.1.2 | LdBPK_131420 | -
L-hydroxyproline dehydrogenase (NADP), mitochondrial | trans 4 Hydroxy L proline + NADP+ => L 1 Pyrroline 3 hydroxy 5 carboxylate + 2 H + Nicotinamide adenine dinucleotide phosphate reduced | mitochondria | 1.2.1.88 | LdBPK_030190 | -
1-pyrroline-5-carboxylate dehydrogenase, mitochondrial | 2 H2O + NAD+ + 1 Pyrroline 5 carboxylate => H + Nicotinamide adenine dinucleotide reduced + L_Glutamate | mitochondria | 1.2.1.88 | LdBPK_030190 | -
pyrroline-5-carboxylate reductase | 2 H + Nicotinamide adenine dinucleotide phosphate reduced + 1 Pyrroline 5 carboxylate <=> L_Proline + NADP+ | mitochondria | 1.5.1.2 | LdBPK_131420 | -
proline oxidase, mitochondrial precursor-like protein (Proline dehydrogenase) | L_Proline + FAD <=> 1 Pyrroline 5 carboxylate + FADH2 | mitochondria | 1.5.5.2 | LdBPK_261590 | -

Subsystem: *Arginine and Proline Metabolism